Fulvestrant (part 16 of 19)
Homo sapiens, Comparative Toxicogenomics Database, MeSH D000077267

- Fulvestrant inhibits the reaction [Estradiol results in increased expression of SP7 mRNA] (PMID 17689939)
- Fulvestrant inhibits the reaction [notoginsenoside R1 results in increased expression of SP7 mRNA] (PMID 26362186)
- Fulvestrant inhibits the reaction [Resveratrol results in increased expression of SP7 mRNA] (PMID 17689939)
- [bisphenol S co-treated with Fulvestrant] results in decreased methylation of SPAG16-DT gene (PMID 31601247)
- [bisphenol A co-treated with Fulvestrant] results in increased methylation of SPAG6 gene (PMID 31601247)
- [bisphenol A co-treated with Fulvestrant] affects the methylation of SPAG9 gene (PMID 31601247)
- Fulvestrant inhibits the reaction [notoginsenoside R1 results in increased expression of SPARC mRNA] (PMID 26362186)
- [bisphenol A co-treated with Fulvestrant] results in increased methylation of SPATA13 gene (PMID 31601247)
- [bisphenol A co-treated with Fulvestrant] results in decreased methylation of SPATA16 gene (PMID 31601247)
- [bisphenol A co-treated with Fulvestrant] results in increased methylation of SPATA41 gene (PMID 31601247)
- [bisphenol A co-treated with Fulvestrant] results in increased methylation of SPATS2 gene (PMID 31601247)
- [bisphenol S co-treated with Fulvestrant] results in decreased methylation of SPATS2 gene (PMID 31601247)
- [bisphenol A co-treated with Fulvestrant] results in decreased methylation of SPDEF gene (PMID 31601247)
- [bisphenol A co-treated with Fulvestrant] results in decreased methylation of SPECC1 gene (PMID 31601247)
- [bisphenol S co-treated with Fulvestrant] results in decreased methylation of SPEG gene (PMID 31601247)
- [bisphenol F co-treated with Fulvestrant] results in decreased methylation of SPHK2 gene (PMID 31601247)
- [bisphenol A co-treated with Fulvestrant] results in increased methylation of SPIDR gene (PMID 31601247)
- [bisphenol F co-treated with Fulvestrant] results in decreased methylation of SPIDR gene (PMID 31601247)
- [bisphenol S co-treated with Fulvestrant] results in increased methylation of SPIDR gene (PMID 31601247)
- [bisphenol A co-treated with Fulvestrant] results in increased methylation of SPIN1 gene (PMID 31601247)
- [bisphenol F co-treated with Fulvestrant] results in increased methylation of SPMAP2 gene (PMID 31601247)
- [bisphenol A co-treated with Fulvestrant] affects the methylation of SPMIP3 gene (PMID 31601247)
- [bisphenol F co-treated with Fulvestrant] results in increased methylation of SPON2 gene (PMID 31601247)
- [bisphenol A co-treated with Fulvestrant] results in increased methylation of SPOPL gene (PMID 31601247)
- Cadmium inhibits the reaction [Fulvestrant results in increased expression of SPP1 mRNA] (PMID 31646340)
- Fulvestrant inhibits the reaction [arsenite results in decreased expression of SPP1 mRNA] (PMID 31646340)
- Fulvestrant inhibits the reaction [Estradiol results in decreased expression of SPP1 mRNA] (PMID 31646340)
- [bisphenol A co-treated with Fulvestrant] results in increased methylation of SPPL2B gene (PMID 31601247)
- [bisphenol A co-treated with Fulvestrant] results in decreased methylation of SPRED1 gene (PMID 31601247)
- [bisphenol A co-treated with Fulvestrant] results in decreased methylation of SPRED2 gene (PMID 31601247)
- [bisphenol F co-treated with Fulvestrant] results in increased methylation of SPRED2 gene (PMID 31601247)
- [bisphenol S co-treated with Fulvestrant] results in increased methylation of SPSB1 gene (PMID 31601247)
- [bisphenol A co-treated with Fulvestrant] results in increased methylation of SPTBN4 gene (PMID 31601247)
- Fulvestrant inhibits the reaction [butylbenzyl phthalate results in increased phosphorylation of SRC protein] (PMID 22552774)
- Fulvestrant inhibits the reaction [Dibutyl Phthalate results in increased phosphorylation of SRC protein] (PMID 22552774)
- [bisphenol A co-treated with Fulvestrant] affects the methylation of SRGAP3 gene (PMID 31601247)
- [bisphenol A co-treated with Fulvestrant] affects the methylation of SRPK2 gene (PMID 31601247)
- [bisphenol F co-treated with Fulvestrant] results in decreased methylation of SRPRB gene (PMID 31601247)
- [bisphenol A co-treated with Fulvestrant] results in increased methylation of SRPX gene (PMID 31601247)
- [bisphenol A co-treated with Fulvestrant] results in increased methylation of SRSF10 gene (PMID 31601247)
- [bisphenol A co-treated with Fulvestrant] results in decreased methylation of SRSF12 gene (PMID 31601247)
- [bisphenol A co-treated with Fulvestrant] results in decreased methylation of SSBP3 gene (PMID 31601247)
- [bisphenol S co-treated with Fulvestrant] results in increased methylation of SSBP3 gene (PMID 31601247)
- [bisphenol A co-treated with Fulvestrant] results in increased methylation of SSU72 gene (PMID 31601247)
- [bisphenol A co-treated with Fulvestrant] results in increased methylation of SSUH2 gene (PMID 31601247)
- [bisphenol A co-treated with Fulvestrant] results in increased methylation of ST6GAL2 gene (PMID 31601247)
- [bisphenol A co-treated with Fulvestrant] results in increased methylation of STAG1 gene (PMID 31601247)
- [bisphenol A co-treated with Fulvestrant] results in increased methylation of STAG2 gene (PMID 31601247)
- Fulvestrant inhibits the reaction [bisphenol A results in increased expression of STAR protein] (PMID 30206973)
- [bisphenol A co-treated with Fulvestrant] affects the methylation of STARD13 gene (PMID 31601247)
- [bisphenol A co-treated with Fulvestrant] results in increased methylation of STARD3NL gene (PMID 31601247)
- Fulvestrant inhibits the reaction [2-amino-1-methyl-6-phenylimidazo(4,5-b)pyridine results in increased expression of STAT3 mRNA] (PMID 29362861)
- Fulvestrant inhibits the reaction [3,4,5,3',4'-pentachlorobiphenyl results in increased expression of STAT3 protein] (PMID 28284859)
- Fulvestrant inhibits the reaction [3,4,5,3',4'-pentachlorobiphenyl results in increased expression of STAT3 protein modified form] (PMID 28284859)
- Fulvestrant inhibits the reaction [luteolin-7-glucoside inhibits the reaction [1-Methyl-4-phenylpyridinium results in decreased phosphorylation of STAT3 protein]] (PMID 31381935)
- [bisphenol A co-treated with Fulvestrant] results in decreased methylation of STAU2 gene (PMID 31601247)
- [bisphenol F co-treated with Fulvestrant] results in decreased methylation of STAU2 gene (PMID 31601247)
- [bisphenol S co-treated with Fulvestrant] results in increased methylation of STK10 gene (PMID 31601247)
- [bisphenol A co-treated with Fulvestrant] results in increased methylation of STK11 gene (PMID 31601247)
- [bisphenol A co-treated with Fulvestrant] results in decreased methylation of STK24 gene (PMID 31601247)
- [bisphenol A co-treated with Fulvestrant] results in decreased methylation of STK31 gene (PMID 31601247)
- [bisphenol A co-treated with Fulvestrant] results in increased methylation of STK32C gene (PMID 31601247)
- Fulvestrant inhibits the reaction [Estradiol results in increased expression of STK39 mRNA] (PMID 17131305)
- [bisphenol A co-treated with Fulvestrant] results in increased methylation of STMND1 gene (PMID 31601247)
- [bisphenol A co-treated with Fulvestrant] results in increased methylation of STOX2 gene (PMID 31601247)
- [bisphenol A co-treated with Fulvestrant] results in increased methylation of STPG2 gene (PMID 31601247)
- [bisphenol A co-treated with Fulvestrant] results in increased methylation of STRIP1 gene (PMID 31601247)
- [bisphenol A co-treated with Fulvestrant] results in increased methylation of STX18 gene (PMID 31601247)
- [bisphenol A co-treated with Fulvestrant] results in decreased methylation of STX8 gene (PMID 31601247)
- [bisphenol S co-treated with Fulvestrant] results in increased methylation of STXBP4 gene (PMID 31601247)
- [bisphenol A co-treated with Fulvestrant] results in increased methylation of SUGP1 gene (PMID 31601247)
- [bisphenol F co-treated with Fulvestrant] results in increased methylation of SUGP1 gene (PMID 31601247)
- [bisphenol F co-treated with Fulvestrant] results in decreased methylation of SULF1 gene (PMID 31601247)
- [bisphenol A co-treated with Fulvestrant] results in increased methylation of SULT1B1 gene (PMID 31601247)
- [bisphenol A co-treated with Fulvestrant] results in increased methylation of SUN1 gene (PMID 31601247)
- [bisphenol S co-treated with Fulvestrant] results in decreased methylation of SUN1 gene (PMID 31601247)
- [bisphenol F co-treated with Fulvestrant] results in increased methylation of SUV39H1 gene (PMID 31601247)
- [bisphenol A co-treated with Fulvestrant] results in increased methylation of SVOPL gene (PMID 31601247)
- [bisphenol A co-treated with Fulvestrant] affects the methylation of SWAP70 gene (PMID 31601247)
- [bisphenol A co-treated with Fulvestrant] results in increased methylation of SYBU gene (PMID 31601247)
- [bisphenol S co-treated with Fulvestrant] results in increased methylation of SYCP2L gene (PMID 31601247)
- [bisphenol S co-treated with Fulvestrant] results in increased methylation of SYN1 gene (PMID 31601247)
- [bisphenol A co-treated with Fulvestrant] results in increased methylation of SYNDIG1 gene (PMID 31601247)
- [bisphenol A co-treated with Fulvestrant] results in decreased methylation of SYNE1 gene (PMID 31601247)
- [bisphenol A co-treated with Fulvestrant] affects the methylation of SYNE2 gene (PMID 31601247)
- [bisphenol A co-treated with Fulvestrant] results in increased methylation of SYNGAP1 gene (PMID 31601247)
- [bisphenol A co-treated with Fulvestrant] results in increased methylation of SYNGR2 gene (PMID 31601247)
- [bisphenol F co-treated with Fulvestrant] results in increased methylation of SYNGR3 gene (PMID 31601247)
- [bisphenol A co-treated with Fulvestrant] results in increased methylation of SYNJ2BP gene (PMID 31601247)
- [bisphenol F co-treated with Fulvestrant] results in increased methylation of SYNPO2 gene (PMID 31601247)
- [bisphenol S co-treated with Fulvestrant] results in decreased methylation of SYP gene (PMID 31601247)
- [bisphenol A co-treated with Fulvestrant] results in increased methylation of SYT3 gene (PMID 31601247)
- [bisphenol A co-treated with Fulvestrant] results in decreased methylation of SYT4 gene (PMID 31601247)
- [bisphenol A co-treated with Fulvestrant] results in increased methylation of SYT9 gene (PMID 31601247)
- [bisphenol A co-treated with Fulvestrant] results in increased methylation of SYTL3 gene (PMID 31601247)
- [bisphenol A co-treated with Fulvestrant] results in decreased methylation of SZT2 gene (PMID 31601247)
- [bisphenol A co-treated with Fulvestrant] results in increased methylation of TACR1 gene (PMID 31601247)
- [bisphenol A co-treated with Fulvestrant] results in decreased methylation of TAF10 gene (PMID 31601247)
- [bisphenol A co-treated with Fulvestrant] results in decreased methylation of TAF1L gene (PMID 31601247)
- [bisphenol S co-treated with Fulvestrant] results in decreased methylation of TAF6 gene (PMID 31601247)
- [bisphenol A co-treated with Fulvestrant] results in increased methylation of TAF6L gene (PMID 31601247)
- [bisphenol A co-treated with Fulvestrant] results in increased methylation of TAF8 gene (PMID 31601247)
- [bisphenol A co-treated with Fulvestrant] results in decreased methylation of TAFA5 gene (PMID 31601247)
- [bisphenol A co-treated with Fulvestrant] results in increased methylation of TAGAP gene (PMID 31601247)
- [bisphenol S co-treated with Fulvestrant] results in decreased methylation of TAGLN3 gene (PMID 31601247)
- [bisphenol A co-treated with Fulvestrant] results in increased methylation of TAL1 gene (PMID 31601247)
- [bisphenol F co-treated with Fulvestrant] results in decreased methylation of TANC1 gene (PMID 31601247)
- [bisphenol A co-treated with Fulvestrant] results in increased methylation of TANC2 gene (PMID 31601247)
- [bisphenol A co-treated with Fulvestrant] results in decreased methylation of TAPBP gene (PMID 31601247)
- [bisphenol A co-treated with Fulvestrant] results in increased methylation of TAPBPL gene (PMID 31601247)
- [bisphenol A co-treated with Fulvestrant] results in decreased methylation of TAX1BP1 gene (PMID 31601247)
- [bisphenol A co-treated with Fulvestrant] results in decreased methylation of TBATA gene (PMID 31601247)
- [bisphenol A co-treated with Fulvestrant] results in decreased methylation of TBC1D14 gene (PMID 31601247)
- [bisphenol A co-treated with Fulvestrant] results in increased methylation of TBC1D16 gene (PMID 31601247)
- [bisphenol A co-treated with Fulvestrant] results in increased methylation of TBC1D2 gene (PMID 31601247)
- [bisphenol A co-treated with Fulvestrant] results in increased methylation of TBC1D22A gene (PMID 31601247)
- [bisphenol A co-treated with Fulvestrant] results in increased methylation of TBC1D23 gene (PMID 31601247)
- [bisphenol A co-treated with Fulvestrant] results in decreased methylation of TBC1D5 gene (PMID 31601247)
- [bisphenol A co-treated with Fulvestrant] affects the methylation of TBCD gene (PMID 31601247)
- [bisphenol F co-treated with Fulvestrant] results in decreased methylation of TBCD gene (PMID 31601247)
- [bisphenol F co-treated with Fulvestrant] results in increased methylation of TBCK gene (PMID 31601247)
- [bisphenol A co-treated with Fulvestrant] results in increased methylation of TBL1X gene (PMID 31601247)
- [bisphenol A co-treated with Fulvestrant] results in increased methylation of TBL1XR1 gene (PMID 31601247)
- [bisphenol A co-treated with Fulvestrant] results in decreased methylation of TBRG4 gene (PMID 31601247)
- [bisphenol A co-treated with Fulvestrant] results in decreased methylation of TBX1 gene (PMID 31601247)
- [bisphenol A co-treated with Fulvestrant] results in increased methylation of TBX2 gene (PMID 31601247)
- [bisphenol A co-treated with Fulvestrant] results in decreased methylation of TBX3 gene (PMID 31601247)
- [bisphenol A co-treated with Fulvestrant] results in decreased methylation of TBX5 gene (PMID 31601247)
- [bisphenol F co-treated with Fulvestrant] results in increased methylation of TBX5 gene (PMID 31601247)
- [bisphenol A co-treated with Fulvestrant] results in increased methylation of TBXA2R gene (PMID 31601247)
- [bisphenol A co-treated with Fulvestrant] affects the methylation of TCF12 gene (PMID 31601247)
- [Fulvestrant co-treated with Sirolimus] results in decreased expression of TCF19 mRNA (PMID 19016759)
- [bisphenol F co-treated with Fulvestrant] results in increased methylation of TCF25 gene (PMID 31601247)
- [bisphenol A co-treated with Fulvestrant] results in decreased methylation of TCF4 gene (PMID 31601247)
- [bisphenol F co-treated with Fulvestrant] results in decreased methylation of TCF4 gene (PMID 31601247)
- [bisphenol A co-treated with Fulvestrant] results in increased methylation of TCF7L1 gene (PMID 31601247)
- Fulvestrant inhibits the reaction [Estradiol results in decreased expression of TCIM mRNA] (PMID 31646340)
- [bisphenol A co-treated with Fulvestrant] results in decreased methylation of TCN1 gene (PMID 31601247)
- [bisphenol A co-treated with Fulvestrant] results in increased methylation of TDP1 gene (PMID 31601247)
- [bisphenol A co-treated with Fulvestrant] results in increased methylation of TDRP gene (PMID 31601247)
- [bisphenol S co-treated with Fulvestrant] results in decreased methylation of TDRP gene (PMID 31601247)
- [bisphenol A co-treated with Fulvestrant] results in decreased methylation of TEAD1 gene (PMID 31601247)
- [bisphenol A co-treated with Fulvestrant] results in decreased methylation of TECPR2 gene (PMID 31601247)
- [bisphenol S co-treated with Fulvestrant] results in increased methylation of TEK gene (PMID 31601247)
- [bisphenol A co-treated with Fulvestrant] affects the methylation of TENM2 gene (PMID 31601247)
- [bisphenol A co-treated with Fulvestrant] results in decreased methylation of TENM3 gene (PMID 31601247)
- [bisphenol F co-treated with Fulvestrant] results in increased methylation of TENM3 gene (PMID 31601247)
- [bisphenol A co-treated with Fulvestrant] affects the methylation of TENM4 gene (PMID 31601247)
- [bisphenol F co-treated with Fulvestrant] affects the methylation of TENT4B gene (PMID 31601247)
- [bisphenol A co-treated with Fulvestrant] results in decreased methylation of TENT5A gene (PMID 31601247)
- [bisphenol A co-treated with Fulvestrant] results in decreased methylation of TERT gene (PMID 31601247)
- Fulvestrant inhibits the reaction [Estradiol results in increased expression of TERT mRNA alternative form] (PMID 19501078)
- [bisphenol A co-treated with Fulvestrant] results in increased methylation of TESPA1 gene (PMID 31601247)
- [bisphenol S co-treated with Fulvestrant] results in decreased methylation of TET3 gene (PMID 31601247)
- [bisphenol A co-treated with Fulvestrant] results in decreased methylation of TEX22 gene (PMID 31601247)
- [bisphenol F co-treated with Fulvestrant] results in increased methylation of TEX26-AS1 gene (PMID 31601247)
- [bisphenol A co-treated with Fulvestrant] results in decreased methylation of TEX41 gene (PMID 31601247)
- Fulvestrant inhibits the reaction [Estradiol results in increased expression of TFAM mRNA] (PMID 22105178)
- Fulvestrant inhibits the reaction [Raloxifene Hydrochloride results in increased expression of TFAM mRNA] (PMID 22105178)
- [bisphenol A co-treated with Fulvestrant] results in decreased methylation of TFAP2A gene (PMID 31601247)
- [bisphenol A co-treated with Fulvestrant] results in increased methylation of TFAP2D gene (PMID 31601247)
- [bisphenol S co-treated with Fulvestrant] results in increased methylation of TFDP3 gene (PMID 31601247)
- arsenite inhibits the reaction [Fulvestrant results in increased expression of TFF1 mRNA] (PMID 31646340)
- Estradiol inhibits the reaction [Fulvestrant results in increased expression of TFF1 mRNA] (PMID 31646340)
- Fulvestrant inhibits the reaction [1,7-diphenyl-5-heptene-3-one results in increased expression of TFF1 mRNA] (PMID 19654927)
- Fulvestrant inhibits the reaction [27-hydroxycholesterol results in increased expression of TFF1 mRNA] (PMID 17872378)
- Fulvestrant inhibits the reaction [4-hydroxy-equilenin results in increased expression of TFF1 mRNA] (PMID 20540524)
- Fulvestrant inhibits the reaction [6-hydroxy-5-((p- sulfophenyl)azo)-2-naphthalenesulfonic acid disodium salt results in increased expression of TFF1 mRNA] (PMID 22562034)
- Fulvestrant inhibits the reaction [Arsenic Trioxide results in increased expression of TFF1 mRNA] (PMID 22558281)
- Fulvestrant inhibits the reaction [arsenite results in increased expression of TFF1 mRNA] (PMID 31646340)
- Fulvestrant inhibits the reaction [benz(a)anthracene results in increased expression of TFF1 mRNA] (PMID 22643241)
- Fulvestrant inhibits the reaction [beta-hexachlorocyclohexane results in increased expression of TFF1 mRNA] (PMID 20206645)
- Fulvestrant inhibits the reaction [bisphenol AF results in increased expression of TFF1 mRNA] (PMID 31059536)
- Fulvestrant inhibits the reaction [butylparaben results in increased expression of TFF1 mRNA] (PMID 22562034)
- Fulvestrant inhibits the reaction [Coumestrol results in increased expression of TFF1 mRNA] (PMID 22562034)
- Fulvestrant inhibits the reaction [desmethylicaritin results in increased expression of TFF1 mRNA] (PMID 15541416)
- Fulvestrant inhibits the reaction [Dexamethasone results in increased expression of TFF1 mRNA] (PMID 15525692)
- Fulvestrant inhibits the reaction [Diarylheptanoids results in increased expression of TFF1 mRNA] (PMID 19654927)
- Fulvestrant inhibits the reaction [Dichlorodiphenyl Dichloroethylene results in increased expression of TFF1 mRNA] (PMID 20206645)
- Fulvestrant inhibits the reaction [Equilin results in increased expression of TFF1 mRNA] (PMID 22562034)
- Fulvestrant inhibits the reaction [Estradiol results in increased expression of TFF1 mRNA] (PMID 12473173, 16892383, 17453334)
- Fulvestrant inhibits the reaction [Estradiol results in increased expression of TFF1 protein] (PMID 20208560, 23056216, 27163517)
- Fulvestrant inhibits the reaction [Estradiol results in increased secretion of TFF1 protein] (PMID 9276643)
- Fulvestrant inhibits the reaction [Estriol results in increased expression of TFF1 mRNA] (PMID 22562034)
- Fulvestrant inhibits the reaction [Estrone results in increased expression of TFF1 mRNA] (PMID 22562034)
- Fulvestrant inhibits the reaction [Flame Retardants results in increased expression of TFF1 mRNA] (PMID 21457653)
- Fulvestrant inhibits the reaction [Genistein results in increased expression of TFF1 mRNA] (PMID 22562034)
- Fulvestrant inhibits the reaction [hexabromocyclododecane results in increased expression of TFF1 mRNA] (PMID 21457653)
- Fulvestrant inhibits the reaction [icariin results in increased expression of TFF1 mRNA] (PMID 15541416)
- Fulvestrant inhibits the reaction [isobavachin results in increased expression of TFF1 mRNA] (PMID 16892383)
- Fulvestrant inhibits the reaction [Methoxychlor results in increased expression of TFF1 mRNA] (PMID 22562034)
- Fulvestrant inhibits the reaction [o,p'-DDT results in increased expression of TFF1 mRNA] (PMID 18700809, 20206645)
- Fulvestrant inhibits the reaction [Progesterone results in increased expression of TFF1 mRNA] (PMID 22562034)
- Fulvestrant inhibits the reaction [propylparaben results in increased expression of TFF1 mRNA] (PMID 22562034)
- Fulvestrant inhibits the reaction [Rosiglitazone results in increased expression of TFF1 mRNA] (PMID 17453334)
- Fulvestrant inhibits the reaction [Tartrazine results in increased expression of TFF1 mRNA] (PMID 22562034)
- Fulvestrant inhibits the reaction [Testosterone results in increased expression of TFF1 mRNA] (PMID 22562034)
- Fulvestrant inhibits the reaction [Tetradecanoylphorbol Acetate promotes the reaction [benz(a)anthracene results in increased expression of TFF1 mRNA]] (PMID 22643241)
- [bisphenol S co-treated with Fulvestrant] results in increased methylation of TFG gene (PMID 31601247)
- [Fulvestrant co-treated with Raloxifene Hydrochloride] results in increased secretion of TFPI protein (PMID 17029634)
- Fulvestrant inhibits the reaction [Raloxifene Hydrochloride results in decreased expression of and results in decreased secretion of TFPI protein] (PMID 17029634)
- Fulvestrant inhibits the reaction [4-hydroxy-equilenin results in increased expression of TGFA mRNA] (PMID 20540524)
- Fulvestrant inhibits the reaction [arsenite results in decreased expression of TGFA mRNA] (PMID 31646340)
- Fulvestrant inhibits the reaction [bisphenol A results in increased expression of TGFA mRNA] (PMID 34831106)
- Fulvestrant inhibits the reaction [bisphenol F results in increased expression of TGFA mRNA] (PMID 34831106)
- Fulvestrant inhibits the reaction [bisphenol S results in increased expression of TGFA mRNA] (PMID 34831106)
- Fulvestrant inhibits the reaction [Cadmium results in decreased expression of TGFA mRNA] (PMID 31646340)
- Fulvestrant inhibits the reaction [Estradiol results in decreased expression of TGFA mRNA] (PMID 31646340)
- Fulvestrant inhibits the reaction [Estradiol results in increased expression of TGFA mRNA] (PMID 20540524)
- Fulvestrant inhibits the reaction [[bisphenol A co-treated with Tetradecanoylphorbol Acetate] results in decreased expression of TGFB1 protein] (PMID 25128825)
- [bisphenol F co-treated with Fulvestrant] results in increased methylation of TGFBR3 gene (PMID 31601247)
- [bisphenol A co-treated with Fulvestrant] results in increased methylation of TGM4 gene (PMID 31601247)
- [bisphenol A co-treated with Fulvestrant] results in decreased methylation of TGM5 gene (PMID 31601247)
- [bisphenol A co-treated with Fulvestrant] results in increased methylation of TGM7 gene (PMID 31601247)
- [bisphenol A co-treated with Fulvestrant] results in increased methylation of TGS1 gene (PMID 31601247)
- [bisphenol A co-treated with Fulvestrant] results in decreased methylation of THADA gene (PMID 31601247)
- [bisphenol S co-treated with Fulvestrant] results in decreased methylation of THADA gene (PMID 31601247)
- Fulvestrant inhibits the reaction [bisphenol A results in increased expression of THBS1 mRNA] (PMID 34831106)
- Fulvestrant inhibits the reaction [bisphenol F results in increased expression of THBS1 mRNA] (PMID 34831106)
- Fulvestrant inhibits the reaction [bisphenol S results in increased expression of THBS1 mRNA] (PMID 34831106)
- [bisphenol A co-treated with Fulvestrant] results in decreased methylation of THBS2 gene (PMID 31601247)
- [bisphenol A co-treated with Fulvestrant] results in increased methylation of THEM5 gene (PMID 31601247)
- [bisphenol F co-treated with Fulvestrant] results in increased methylation of THRAP3 gene (PMID 31601247)
- [bisphenol A co-treated with Fulvestrant] results in increased methylation of THRB gene (PMID 31601247)
- [bisphenol A co-treated with Fulvestrant] affects the methylation of THSD4 gene (PMID 31601247)
- [bisphenol A co-treated with Fulvestrant] results in increased methylation of THSD7A gene (PMID 31601247)
- [bisphenol A co-treated with Fulvestrant] results in increased methylation of THSD7B gene (PMID 31601247)
- [bisphenol A co-treated with Fulvestrant] results in increased methylation of TIGIT gene (PMID 31601247)
- [Fulvestrant co-treated with Sirolimus] results in decreased expression of TIMELESS mRNA (PMID 19016759)
- Fulvestrant inhibits the reaction [bisphenol A results in increased expression of TIMP2 mRNA] (PMID 19956873)
- Fulvestrant inhibits the reaction [bisphenol A results in increased expression of TIMP2 protein] (PMID 19956873)
- Fulvestrant inhibits the reaction [Diethylhexyl Phthalate results in increased expression of TIMP2 mRNA] (PMID 19956873)
- Fulvestrant inhibits the reaction [Diethylhexyl Phthalate results in increased expression of TIMP2 protein] (PMID 19956873)
- Fulvestrant inhibits the reaction [Estradiol results in decreased expression of TIMP2 mRNA] (PMID 19956873)
- Fulvestrant inhibits the reaction [Estradiol results in decreased expression of TIMP2 protein] (PMID 19956873)
- [bisphenol A co-treated with Fulvestrant] results in increased methylation of TIPRL gene (PMID 31601247)
- [bisphenol A co-treated with Fulvestrant] results in decreased methylation of TK2 gene (PMID 31601247)
- [bisphenol A co-treated with Fulvestrant] results in decreased methylation of TLN2 gene (PMID 31601247)
- Fulvestrant inhibits the reaction [arsenite results in decreased expression of TM4SF1 mRNA] (PMID 31646340)
- Fulvestrant inhibits the reaction [Cadmium results in decreased expression of TM4SF1 mRNA] (PMID 31646340)
- Fulvestrant inhibits the reaction [Estradiol results in decreased expression of TM4SF1 mRNA] (PMID 31646340)
- [bisphenol A co-treated with Fulvestrant] results in increased methylation of TM9SF1 gene (PMID 31601247)
- [bisphenol F co-treated with Fulvestrant] results in increased methylation of TM9SF4 gene (PMID 31601247)
- [bisphenol A co-treated with Fulvestrant] affects the methylation of TMC1 gene (PMID 31601247)
- [bisphenol A co-treated with Fulvestrant] results in increased methylation of TMC2 gene (PMID 31601247)
- [bisphenol A co-treated with Fulvestrant] results in decreased methylation of TMCC1 gene (PMID 31601247)
- [bisphenol A co-treated with Fulvestrant] results in increased methylation of TMED2 gene (PMID 31601247)
- [bisphenol A co-treated with Fulvestrant] results in decreased methylation of TMEM100 gene (PMID 31601247)
- [bisphenol S co-treated with Fulvestrant] results in decreased methylation of TMEM108 gene (PMID 31601247)
- [bisphenol A co-treated with Fulvestrant] results in increased methylation of TMEM11 gene (PMID 31601247)
- [bisphenol A co-treated with Fulvestrant] results in increased methylation of TMEM120A gene (PMID 31601247)
- [bisphenol S co-treated with Fulvestrant] results in decreased methylation of TMEM120B gene (PMID 31601247)
- [bisphenol A co-treated with Fulvestrant] results in increased methylation of TMEM123 gene (PMID 31601247)
- [bisphenol A co-treated with Fulvestrant] results in increased methylation of TMEM126A gene (PMID 31601247)
- [bisphenol F co-treated with Fulvestrant] results in decreased methylation of TMEM131 gene (PMID 31601247)
- [bisphenol S co-treated with Fulvestrant] results in increased methylation of TMEM131 gene (PMID 31601247)
- [bisphenol A co-treated with Fulvestrant] affects the methylation of TMEM132D gene (PMID 31601247)
- [bisphenol F co-treated with Fulvestrant] results in decreased methylation of TMEM132D gene (PMID 31601247)
- [bisphenol A co-treated with Fulvestrant] results in decreased methylation of TMEM132E gene (PMID 31601247)
- [bisphenol A co-treated with Fulvestrant] results in increased methylation of TMEM151A gene (PMID 31601247)
- [bisphenol S co-treated with Fulvestrant] results in increased methylation of TMEM156 gene (PMID 31601247)
- [bisphenol A co-treated with Fulvestrant] results in increased methylation of TMEM161B-DT gene (PMID 31601247)
- [bisphenol A co-treated with Fulvestrant] results in decreased methylation of TMEM178A gene (PMID 31601247)
- [bisphenol A co-treated with Fulvestrant] results in increased methylation of TMEM178B gene (PMID 31601247)
- [bisphenol F co-treated with Fulvestrant] results in increased methylation of TMEM178B gene (PMID 31601247)
- [bisphenol A co-treated with Fulvestrant] results in increased methylation of TMEM182 gene (PMID 31601247)
- [bisphenol A co-treated with Fulvestrant] results in increased methylation of TMEM214 gene (PMID 31601247)
